CWC15 (SGD:S000002570)
GO-CAM causal activity model. Organism: Saccharomyces cerevisiae S288C.

Annotated activities:
- CWC15 acts in mRNA splicing, via spliceosome [genetic interaction: PMID 11884590]
- CWC15 has no recorded molecular function [no data found: GO_REF:0000015]
Other statements:
- CWC15 (part of U2-type spliceosomal complex) [direct assay: PMID 11884590]